# EPHA5
Organism: Homo sapiens
Identifier: P54756
Protein name: Ephrin type-A receptor 5

Regulation collected from pathway and interaction resources:
1. EFNA2 (Ephrin-A2) activates EPHA5 [CellCall, CellChatDB, CellPhoneDB, CellTalkDB, DLRP, Fantom5, HPMR, HPRD, ICELLNET, Ramilowski2015, SIGNOR, STRING, SignaLink3, Wang, connectomeDB2020, iTALK; PMID 15114347, 10531456, 9330863, 24003208, 11114742, 10072375, 23331499, 9576626]
2. EFNA4 (Ephrin-A4) activates EPHA5 [CellCall, CellChatDB, CellPhoneDB, CellTalkDB, DLRP, Fantom5, HPMR, HPRD, ICELLNET, Ramilowski2015, SIGNOR, SignaLink3, Wang, connectomeDB2020, iTALK; PMID 15114347, 10607706, 8755474, 9330863, 24003208, 11114742, 23331499, 9576626]
3. EFNA5 (Ephrin-A5) activates EPHA5 [CellCall, CellChatDB, CellPhoneDB, CellTalkDB, DLRP, Fantom5, HPMR, HPRD, ICELLNET, Ramilowski2015, SIGNOR, STRING, SignaLink3, Wang, connectomeDB2020, iTALK; PMID 15114347, 10531456, 9330863, 24003208, 11114742, 18988627, 23331499, 9267020]
4. EFNA1 (Ephrin-A1) activates EPHA5 [CellCall, CellChatDB, CellPhoneDB, CellTalkDB, DLRP, Fantom5, HPMR, HPRD, ICELLNET, Ramilowski2015, SIGNOR, STRING, SignaLink3, Wang, connectomeDB2020, iTALK; PMID 15114347, 8755474, 9330863, 24003208, 11114742, 9576626, 23331499]
5. EFNA3 (Ephrin-A3) activates EPHA5 [CellCall, CellChatDB, CellPhoneDB, CellTalkDB, DLRP, Fantom5, HPMR, HPRD, ICELLNET, Ramilowski2015, SIGNOR, SignaLink3, Wang, connectomeDB2020, iTALK; PMID 15114347, 10516308, 9330863, 24003208, 11114742, 23331499, 9576626]
6. AR (Androgen receptor) regulates transcription of EPHA5 [HTRIdb; PMID 20610535]
7. NFIA (Nuclear factor 1 A-type) induces transcription of EPHA5 [SIGNOR; PMID 31838646]
8. NFIB (Nuclear factor 1 B-type) induces transcription of EPHA5 [SIGNOR; PMID 31838646]
9. NFIX (Nuclear factor 1 X-type) induces transcription of EPHA5 [SIGNOR; PMID 31838646]
10. OLIG2 (Oligodendrocyte transcription factor 2) induces transcription of EPHA5 [Pavlidis2021; PMID 24803655]
11. hsa-miR-34a targets the mRNA of EPHA5 [miRTarBase, miRecords; PMID 22079638]
12. Small molecules without a cited paper, each acts on EPHA5: 3081361, 36314 [CancerDrugsDB]

Intercellular roles and location: adhesion, cell adhesion, cell surface, extracellular, intracellular, plasma membrane, plasma membrane transmembrane, receptor, transmembrane
SignaLink pathways: Receptor tyrosine kinase